SULT2B1, sulfotransferase family, cytosolic, 2B, member 1 (Homo sapiens)
============================================================

Lipid-related gene in the LIPID MAPS Proteome Database (LMP002770). Gene ID 6820. UniProt O00204.

Synonyms: HSST2
Alternate names: sulfotransferase family cytosolic 2B member 1; ST2B1; sulfotransferase 2B1; alcohol sulfotransferase; hydroxysteroid sulfotransferase 2
Map Location: 19q13.3
EC Number: 2.8.2.2
Summary: Sulfotransferase enzymes catalyze the sulfate conjugation of many hormones, neurotransmitters, drugs, and xenobiotic compounds. These cytosolic enzymes are different in their tissue distributions and substrate specificities. The gene structure (number and length of exons) is similar among family members. This gene sulfates dehydroepiandrosterone but not 4-nitrophenol, a typical substrate for the phenol and estrogen sulfotransferase subfamilies. Two alternatively spliced variants that encode different isoforms have been described. [provided by RefSeq, Jul 2008]
Biophysicochemical Properties: Kinetic parameters: KM=10.9 uM for DHEA (at 37 degrees Celsius, in the presence of 1mM MgCl2) {ECO
Catalytic Activity: 3'-phosphoadenylyl sulfate + an alcohol = adenosine 3',5'-bisphosphate + an alkyl sulfate.
Function: Sulfotransferase that utilizes 3'-phospho-5'-adenylyl sulfate (PAPS) as sulfonate donor to catalyze the sulfate conjugation of many hormones, neurotransmitters, drugs and xenobiotic compounds. Sulfonation increases the water solubility of most compounds, and therefore their renal excretion, but it can also result in bioactivation to form active metabolites. Sulfates hydroxysteroids like DHEA. Isoform 1 preferentially sulfonates cholesterol, and isoform 2 avidly sulfonates pregnenolone but not cholesterol. {ECO
Similarity: Belongs to the sulfotransferase 1 family.
Subcellular Location: Cytoplasm. Microsome. Nucleus. Note=Phosphorylation of Ser-348 is required for translocation to the nucleus.
Tissue Specificity: Expressed highly in placenta, prostate and trachea and lower expression in the small intestine and lung.
KEGG pathways: Steroid hormone biosynthesis
GO function: alcohol sulfotransferase activity (TAS); steroid sulfotransferase activity (IDA)
GO process: 3'-phosphoadenosine 5'-phosphosulfate metabolic process (TAS); small molecule metabolic process (TAS); steroid metabolic process (IDA); sulfate assimilation (IEA); xenobiotic metabolic process (TAS)
GO component: cytoplasm (IDA); cytosol (TAS); endoplasmic reticulum (IEA); extracellular vesicular exosome (IDA); intracellular membrane-bounded organelle (IDA); nucleus (IEA)
Domains: P-loop containing nucleoside triphosphate hydrolase; Sulfotransferase domain